MNXR206431: reaction in the MetaNetX namespace

Reaction: PMF [side 1] + prontosil [side 1] = PMF [side 2] + prontosil [side 2]
Mass and charge balanced. Transport between compartments.

The same reaction in each source database:
- VMH PRONTt2r: h [extracellular] + Prontosil [extracellular] => h [cytosol] + Prontosil [cytosol]
- VMH PRONTt2rpp: h [periplasm] + Prontosil [periplasm] => h [cytosol] + Prontosil [cytosol]
